MAD2B promotes podocyte injury through regulating Numb-dependent Notch 1 pathway in diabetic nephropathy
MAD2B promotes podocyte injury through regulating Numb-dependent Notch 1 pathway in diabetic nephropathy. Meng-Ran Li, et al. Int J Biol Sci. 2022;18(5):1896-1911. PMC8935242, F8

Proposed model illustrating MAD2B deficiency alleviates podocyte injury through regulating Numb-dependent Notch1 pathway in diabetic nephropathy. Under hyperglycemic conditions, upregulation of MAD2B enhances the activity of Notch 1 signaling by decreasing the expression of Numb, which finally results in podocyte injury. Podocyte-specific MAD2B deletion leads to the increased expression of Numb, thereby inhibiting Notch 1 signaling and alleviating podocyte injury.
